Regulator: CD36 (CD36 molecule (CD36 blood group))
Species: Homo sapiens
Database: CollecTRI2
Regulator class: other regulator or complex
Content: signed links from curated resources and from text mining of abstracts (ExTRI2); counts in brackets are statements of an increase or a decrease

Activated targets (3):
- CXCL1 (C-X-C motif chemokine ligand 1): GOA
- CCL5 (C-C motif chemokine ligand 5): GOA
- CXCL2 (C-X-C motif chemokine ligand 2): GOA
